Impact of Genetics on the Diagnosis and Treatment of Renal Cancer
Impact of Genetics on the Diagnosis and Treatment of Renal Cancer. Eric A. Singer, et al. Curr Urol Rep. ;12(1):47-55. PMC3164770, F2

The VHL gene complex targets hypoxia-inducible factors (HIF) for ubiquitin-mediated degradation. When there is a mutation in the VHL gene in clear cell kidney cancer, in either the elongin binding or HIF binding domain (A), HIF is not degraded and over-accumulates. Increased HIF levels lead to increased transcription of a number of downstream pathway genes that are thought to be important in kidney cancer, such as vascular endothelial growth factor (VEGF), glucose transport (GLUT-1), and transforming growth factor alpha (TGF-α) (B). Targeted approaches to therapy include tyrosine kinase inhibitors that target the downstream gene receptors (C). From Linehan et al. with permission ().
